Text mining of the figure suggests these Homo sapiens genes: G3BP1, SLC7A11, SLC3A2, ASPH, GPX4, PRODH

Caption: Ferroptosis is the result of an accumulation of lipid reactive species. ROS production is inhibited by metabolites derived from the amino acid cysteine, and glutamine by the antiporter xCT (−) transporter/SLC7A11. In addition, the p53-related lncRNA (P53RRA) is also involved in the regulation of SLC7A11. For a full explanation, see the section on Glutathione synthesis and ferroptosis cystine-glutamate antiporter (xCT)-GSH/GPX pathway and p53.
Paper: Non-Small-Cell Lung Cancer Signaling Pathways, Metabolism, and PD-1/PD-L1 Antibodies. Mariacarmela Santarpia, et al. Cancers (Basel). 2020 Jun;12(6):1475. PMC7352732, F2
Pathway figure: Ferroptosis is the result of an accumulation of lipid reactive species
